Malignant neoplasm of ovary
Organism: Homo sapiens
Source: DisGeNet, disease

Members (136):
1. AKT1, AKT2, ANXA3, AQP3, AREG, ARL11, ATF3, ATG5, ATG7, ATM, ATP7B, ATR, BABAM1, BAP1, BARD1, BCL9, BIRC5, BNC2, BRAF, BRCA1, BRCA2, BRIP1, C19orf12, CAMKK2, CAV1, CCND2, CCNE1, CDH1, CDK12, CDKN1B, CHEK1, CHEK2, CHMP4C, CTNNB1, CXCL8, CYP1B1, DESI2, DLC1, DOK1, DPH1, DYRK1B, EDNRA, EGFR, EPCAM, ERBB2, ERCC4, ERCC6, EREG, ESR1, FAM107A
2. FASN, FGF1, FOLR1, GADD45A, GEN1, GPR150, HDAC6, HOXB9, HOXD1, HOXD11, HOXD9, IL11RA, IL6, IL6ST, ITGA8, KLK10, KRAS, MAP2K1, MAPK1, MAPK3, MCPH1, MECOM, MET, MKI67, MLH1, MRE11, MSH2, MSH6, MSLN, MTOR, MUC16, MUTYH, MYC, NF1, NME2, NR5A1, OPCML, PALB2, PIK3CA, PIK3R1, PLEKHF1, PMS1, PMS2, POP4, PPP1CC, PRKN, PRTFDC1, PTEN, RAD50, RAD51C
3. RAD51D, RBL2, RECQL, RINT1, RNF43, RRAS2, SELENBP1, SKAP1, SKP2, SLC2A1, SLC5A5, SLX4, SMARCA4, SOD1, SOD2, SPARC, SPDEF, SRSF10, STAT3, STK11, SULF1, TERT, TIPARP, TLR4, TNFSF10, TP53, TP63, TUBB3, TYMS, URI1, WDR77, WNT7A, XIAP, XRCC2, YAP1, ZEB1